A KEGG ortholog group

Pathways:
- Insulin resistance (map04931)

Functional classification:
- KEGG Orthology (KO) > Brite Hierarchies > Protein families: metabolism > Lipid biosynthesis proteins
- KEGG Orthology (KO) > Brite Hierarchies > Protein families: signaling and cellular processes > Transporters
- Lipid biosynthesis proteins > Acyl-CoA ligase > Long/very long chain acyl-CoA ligase
- Transporters > Solute carrier family (SLC) > SLC27: Fatty acid transporter

This ortholog is solute carrier family 27 (fatty acid transporter), member 3.
KEGG ortholog K08772
Symbol: SLC27A3, FATP3
EC: 6.2.1.-

Genes in model organisms:
- Homo sapiens (human): SLC27A3
- Mus musculus (house mouse): Slc27a3
- Rattus norvegicus (rat): Slc27a3

Cross-references:
- GO: 0004467 0005324
- TC: 4.C.1.1

References:
- Gimeno RE. Fatty acid transport proteins. Curr Opin Lipidol 18:271-6 (2007) doi:10.1097/MOL.0b013e3281338558
- Hirsch D et al. A family of fatty acid transporters conserved from mycobacterium to man. Proc Natl Acad Sci U S A 95:8625-9 (1998) PMID:9671728
